potassium in Faecalibacterium prausnitzii
Subsystem of OptFlux repository model iFap484, a genome-scale metabolic model of Faecalibacterium prausnitzii. It holds 1 reaction and 1 gene.

1. potassium transport out via proton antiport (periplasm)
   H+ [extraorganism] + potassium_K [extraorganism] → H+ [cytosol] + potassium_K [cytosol]
   Genes: FAEPRAA2165_00944 Closed in the default model.